protocatechuate 4,5-dioxygenase (EC 1.13.11.8): catalytic mechanism

The LigAB enzyme from Sphingomonas paucimobilis SYK-6 is a protocatechuate 4,5-dioxygenase, catalyses the ring-opening of protocatechuate (PCA) by oxidation to cleave the C4-C5 bond adjacent to the vicinal hydroxyl group. It belongs to the family of class III extradiol-type catecholic dioxygenase which is characterised by a ferrous iron in the active site. It has been identified as a key enzyme in the lignin-degradation pathway of Sphingomonas paucimobilis SYK-6.
Reference protein: Protocatechuate 4,5-dioxygenase alpha chain, ligA (P22635) of Sphingobium sp. (strain NBRC 103272 / SYK-6); Protocatechuate 4,5-dioxygenase beta chain, ligB (P22636) of Sphingobium sp. (strain NBRC 103272 / SYK-6)
Reaction: dioxygen (CHEBI:15379) + 3,4-dihydroxybenzoate (CHEBI:36241) => 4-carboxy-2-hydroxy-cis,cis-muconate 6-semialdehyde(2-) (CHEBI:58358) + hydron (CHEBI:15378)

Catalytic residues:
- His12 (His12 in PDB 1bou chain B, CATH 3.40.830.10): 
- His61 (His61 in PDB 1bou chain B, CATH 3.40.830.10): 
- Glu242 (Glu242 in PDB 1bou chain B, CATH 3.40.830.10): 
- His195 (His195 in PDB 1bou chain B, CATH 3.40.830.10): 

Mechanism proposal 1 (rating 3 of 3): Based on the common features around the active sites of BphC, a class II extradiol-type catacholic dioxygenase, and LigAB, it was suggested that LigAB has the same catalytic mechanism as BphC. The 2 hydroxyl groups of PCA chelate the Fe(II) centre with only one proton lost upon binding of the substrate. Binding of the substrate anion to the Fe(II) activates it to bind dioxygen at the vacant sixth coordination site. O2 binding results in the transfer of charge from Fe(II) to O2, forming an Fe(III)-superoxide species. A subsequent shift of electron density from coordinates PCA to the iron centre enhances the nucleophilic attack of the nascent superoxide on the PCA ring to form an intermediate alkylperoxo moiety. Cleavage of the O-O bond, coupled with a ring insertion reaction with His195b as the base catalyst, forms a seven-membered lactone ring. Hydrolysis of the lactone ring yields a semialdehyde product.
References: Crystal structure of an aromatic ring opening dioxygenase LigAB, a protocatechuate 4,5-dioxygenase, under aerobic conditions (PMID:10467151)
